UDP-N-acetyl-alpha-D-glucosamine biosynthesis in Pseudomonas fluorescens (strain SBW25)

Class: Nucleotide-sugar biosynthesis

Sub-pathway: N-acetyl-alpha-D-glucosamine 1-phosphate from alpha-D-glucosamine 6-phosphate (route II)
Step 2 of 2: Bifunctional protein GlmU, gene glmU (PFLU_6116), UniProt C3K1E4, EC 2.7.7.23, 2.3.1.157
  alpha-D-glucosamine 1-phosphate + acetyl-CoA = N-acetyl-alpha-D-glucosamine 1-phosphate + CoA + H(+) [RHEA:13725]
  N-acetyl-alpha-D-glucosamine 1-phosphate + UTP + H(+) = UDP-N-acetyl-alpha-D-glucosamine + diphosphate [RHEA:13509]
  Cofactors: Mg(2+)
  Location: Cytoplasm
  Function: Catalyzes the last two sequential reactions in the de novo biosynthetic pathway for UDP-N-acetylglucosamine (UDP-GlcNAc). The C-terminal domain catalyzes the transfer of acetyl group from acetyl coenzyme A to glucosamine-1-phosphate (GlcN-1-P) to produce N-acetylglucosamine-1-phosphate (GlcNAc-1-P), which is converted into UDP-GlcNAc by the transfer of uridine 5-monophosphate (from uridine 5-triphosphate), a reaction catalyzed by the N-terminal domain.
  Evidence for the pathway: by sequence model

Sub-pathway: UDP-N-acetyl-alpha-D-glucosamine from N-acetyl-alpha-D-glucosamine 1-phosphate
Step 1 of 1: Bifunctional protein GlmU, gene glmU (PFLU_6116), UniProt C3K1E4, EC 2.7.7.23, 2.3.1.157
  alpha-D-glucosamine 1-phosphate + acetyl-CoA = N-acetyl-alpha-D-glucosamine 1-phosphate + CoA + H(+) [RHEA:13725]
  N-acetyl-alpha-D-glucosamine 1-phosphate + UTP + H(+) = UDP-N-acetyl-alpha-D-glucosamine + diphosphate [RHEA:13509]
  Cofactors: Mg(2+)
  Location: Cytoplasm
  Function: Catalyzes the last two sequential reactions in the de novo biosynthetic pathway for UDP-N-acetylglucosamine (UDP-GlcNAc). The C-terminal domain catalyzes the transfer of acetyl group from acetyl coenzyme A to glucosamine-1-phosphate (GlcN-1-P) to produce N-acetylglucosamine-1-phosphate (GlcNAc-1-P), which is converted into UDP-GlcNAc by the transfer of uridine 5-monophosphate (from uridine 5-triphosphate), a reaction catalyzed by the N-terminal domain.
  Evidence for the pathway: by sequence model
